Curated chemical-gene interactions, Comparative Toxicogenomics Database
Organism: Rattus norvegicus

The compound results in increased activity of protein:
- Cyp1a1 (PMID 20009351)

The compound results in decreased activity of protein:
- Esr1 (PMID 20410157)

Interactions in context:
- [the compound co-treated with Diethylnitrosamine] results in increased expression of AKR7A3 mRNA (PMID 22467020)
- [the compound co-treated with Diethylnitrosamine] results in increased expression of CYP2B2 mRNA (PMID 22467020)
- [the compound co-treated with Diethylnitrosamine] results in increased expression of GSTA5 mRNA (PMID 22467020)
- [the compound co-treated with Diethylnitrosamine] results in increased expression of NQO1 mRNA (PMID 22467020)
- the compound affects the localization of and results in increased activity of NR1I3 protein (PMID 22467020)
- [the compound co-treated with Diethylnitrosamine] results in decreased expression of NR1I3 mRNA (PMID 22467020)
- [the compound co-treated with Diethylnitrosamine] results in decreased expression of SULT2A1 mRNA (PMID 22467020)
- [the compound co-treated with Diethylnitrosamine] results in increased expression of UGT1A6 mRNA (PMID 22467020)

Compound: ethofenprox (MeSH C076840)
